MNXR207322: reaction in the MetaNetX namespace

Reaction: (S)-carnitine (MNXM1105736) [side 1] + (9Z,12Z)-octadecadienoate (MNXM1108069) [side 2] = (S)-carnitine (MNXM1105736) [side 2] + (9Z,12Z)-octadecadienoate (MNXM1108069) [side 1]
Mass and charge balanced. Transport between compartments.
Compounds:
- (S)-carnitine (MNXM1105736; chebi:11060), C7H15NO3, charge 0, SMILES C[N+](C)(C)C[C@@H](O)CC(=O)[O-]
- (9Z,12Z)-octadecadienoate (MNXM1108069; chebi:30245), C18H31O2, charge -1, SMILES CCCCC/C=C\C/C=C\CCCCCCCC(=O)[O-]

The same reaction in each source database:
- VMH r2511: L-Carnitine [endoplasmic reticulum] + linoleate [cytosol] => L-Carnitine [cytosol] + linoleate [endoplasmic reticulum]
